NCBP1 (nuclear cap binding protein subunit 1, 80kDa)
Signalling relations curated in SPIKE. Organism: Homo sapiens.

Member of: Cap Binding Complex (CBC) (complex)
Upstream: ATM regulates (effect not stated) NCBP1 by phosphorylation [Matsuoka 2007, PMID 17525332]
Interacts with: HNRNPF (IP) [PMID 16713569]; STAU1 (Y2H) [PMID 17145710]; GSTK1 (Y2H) [PMID 17145710, 17353931]; BNIP3 (IP) [PMID 16189514]; RNF40 (IP) [PMID 16189514]; SF3A2 [PMID 17332742]; EIF4G3 (Y2H) [PMID 17145710]; CNBP (Y2H) [PMID 17145710, 17353931]; NCBP2 (IP) [PMID 12374755, 16189514]; YWHAG (Y2H) [PMID 17145710]; POLDIP3 (IP) [PMID 18423201]